Pathway figure: Dynamic flux estimation for the sphingolipid metabolic network
Paper: Resolving versus non-resolving sphingolipid dynamics during macrophage activation: a time-resolved metabolic analysis. Nathan F. Chiappa, et al. J Lipid Res. 2025 Nov;66(11). PMC12605055, F2
Candidate Homo sapiens genes, from OCR of the figure and alias matching: CERK, LPP, SMS

Caption: Dynamic flux estimation for the sphingolipid metabolic network. A: Metabolic network diagram showing key enzyme-mediated steps (numbered) in the sphingolipid pathway of KdO2-Lipid A–stimulated RAW 264.7 macrophages. Export processes for each sphingolipid are not shown on the network map. B: Algorithmic workflow for flux estimation. Metabolite concentration data (from LIPID MAPS) and literature-based enzyme activities are integrated into a time-dependent metabolic network. Fluxes are assigned, and a cubic spline–based approach is used for curve fitting. The model is validated by comparing the goodness-of-fit and time-derivatives of measured concentrations, culminating in quantitative estimates of fluxes and enzyme activities. C: Fundamental equations and key variables. Shown are the ordinary differential equations (ODEs) governing metabolite concentrations, along with linearized expressions. Rate constants, initial enzyme activities, and fold changes in enzyme activity are incorporated, enabling dynamic flux inferences from experimental data. Abbreviations: CDase, ceramidase; CERK, ceramide kinase; CERS, ceramide synthase; DHCD, dihydroceramide desaturase; GLUCDase, glucosylceramidase; GLUCS, glucosylceramide synthase; LACCDase, lactosylceramidase; LCS, lactosylceramide synthase; LPP, lipid phosphate phosphatase; S1PL, sphingosine 1-phosphate lyase; S1PPase, sphingosine 1-phosphate phosphatase; SMase, sphingomyelinase; SMS, sphingomyelin synthase; SK, sphingosine kinase; SPT, serine palmitoyltransferase. Images created with BioRender
